Regulators of alternative splicing

Organism: Plasmodium falciparum 3D7
Source: Malaria Parasite Metabolic Pathways (MPMP)

Category: Genetic Information Processing > Transcription- Biogenesis of RNA

Roles in the map and the genes that fill them:
- PF3D7_1359400: Cugbp Elav-like family member 1
- PF3D7_1019300: zinc finger protein, putative
- PF3D7_1134600: zinc finger protein, putative
- PF3D7_1415300: RNA-binding protein Nova-1, putative
- PF3D7_0606500: polypyrimidine tract binding protein, putative
- PF3D7_1107100
- PF3D7_1224300: polyadenylate-binding protein 1, putative
- PF3D7_1321700: splicing factor 1
- PF3D7_0623600: splicing factor-like protein, putative
- PF3D7_1024200: RNA-binding protein, putative
- PF3D7_1353400: Ran-binding protein, putative
- PF3D7_1461600: splicing factor 3B subunit 2, putative
- PF3D7_0924700: splicing factor 3A subunit 3, putative
- PF3D7_1468800
- PF3D7_1119300: splicing factor U2AF small subunit, putative
- PF3D7_0517300: serine/arginine-rich splicing factor 1
- PF3D7_1126800: alternative splicing factor sr-mg, putative
- PF3D7_1022400: serine/arginine-rich splicing factor 4
- PF3D7_0503300: serine/arginine-rich splicing factor 12
- PF3D7_1407000: LCCL domain-containing protein
- PF3D7_1454300: snf1-related serine/threonine protein kinase kin
- PF3D7_0414500: RNA-binding protein, putative
- PF3D7_1004400: RNA-binding protein, putative
- PF3D7_1126900: small nuclear ribonucleoprotein F, putative
- PF3D7_1006800: G-strand-binding protein 2
- PF3D7_0521700: ATP-dependent RNA helicase ddx1, putative
- PF3D7_0822300: small nuclear ribonucleoprotein G, putative
- PF3D7_0218500: small nuclear ribonucleoprotein Sm D2, putative
- PF3D7_1369700: U2 small nuclear ribonucleoprotein A', putative
- PF3D7_0935000: U2 small nuclear ribonucleoprotein B'', putative
- PF3D7_0812700: U1 small nuclear ribonucleoprotein c, putative
- PF3D7_1367100: U1 small nuclear ribonucleoprotein 70 kda homolog, putative
- PF3D7_1306900: U1 small nuclear ribonucleoprotein A, putative
- PF3D7_0624200: surp domain-containing protein, putative
